Candidate Homo sapiens genes, from OCR of the figure and alias matching: PGR, IL1B, GRN

Caption: Crosstalk between the adrenal steroidogenic regulatory network and the immune pathway. During the inflammatory response induced by LPS, the synthesis of glucocorticoids in adrenocortical cells is modulated by the immune pathway through cytokines. The SRN, in turn, feeds back upon the cytokines signaling pathways. The Spiga et al. mathematical model has therefore also integrated these cytokine effects on the steroidogenic response to LPS. Their model predicts sustained induction of adrenal glucocorticoid (A-CORT) and inhibition of pGR, transient induction of SF-1 and StAR transcription, transient inhibition of DAX-1 gene expression, and SF-1, StAR, and DAX-1 mRNA and protein dynamics that were then shown experimentally in LPS treated rats. From (). Spiga F, Zavala E, Walker JJ, Zhao Z, Terry JR, Lightman SL. Dynamic responses of the adrenal steroidogenic regulatory network. Proc Natl Acad Sci U S A 2017;114:E6466–E6474. CC-BY OA. 2017, Springer Nature
Paper: Dynamics of ACTH and Cortisol Secretion and Implications for Disease. Stafford L Lightman, et al. Endocr Rev. 2020 Jun;41(3):470-490. PMC7240781, F8
Pathway figure: Crosstalk between the adrenal steroidogenic regulatory network and the immune pathway
